Ligand: RA839
Type: synthetic organic

Targets:
kelch like ECH-associated protein 1 [KEAP1] (binding; pKd 5.2; human; PMID 26459563)
kelch like ECH-associated protein 1 [KEAP1] (binding; pIC50 6.8; human; PMID 26459563)